# 2-Aminoethylphosphonate + Hydrogen peroxide <=> Ethanolamine + Orthophosphate
KEGG reaction R04248

[Equation]
2-Aminoethylphosphonate + Hydrogen peroxide <=> Ethanolamine + Orthophosphate

[Compounds]
* Orthophosphate (C00009, H3PO4)
* Hydrogen peroxide (C00027, H2O2)
* Ethanolamine (C00189, C2H7NO)
* 2-Aminoethylphosphonate (C03557, C2H8NO3P)

[Pathways]
* Phosphonate and phosphinate metabolism

[Enzymes]
* (EC 4.99.1.-)
